4,6,8-trihydroxydibenzodiazepinone (cpd35629) in ModelSEED biochemistry

formula C13H10N2O4, charge 0, mass 258.233; SMILES O=C1Nc2cc(O)cc(O)c2Nc2c(O)cccc21; InChIKey HABWFCGGHALUEX-UHFFFAOYSA-N

MetaCyc CPD-16633

Formed in:
- Donor-H2 + 3-hydroxyanthranilate adenylate + 2-amino-6-hydroxy-1,4-benzoquinone <=> H2O + AMP + Acceptor + 4,6,8-trihydroxydibenzodiazepinone (rxn59690)
Consumed in:
- Farnesyldiphosphate + 4,6,8-trihydroxydibenzodiazepinone <=> PPi + 11H-dibenzo(b,E)(1,4)diazepin-11-one, 5,10-dihydro-4,6,8-trihydroxy-10-((2E,6E)-3,7,11-trimethyl-2,6,10-dodecatrien-1-yl)- (rxn46191)